An example of a pathway showing omics data pop-ups
The MetaCyc database of metabolic pathways and enzymes and the BioCyc collection of pathway/genome databases. Ron Caspi, et al. Nucleic Acids Res. 2010 Jan;38(Database issue):D473-D479. PMC2808959, F1

An example of a pathway showing omics data pop-ups. Pathways can be displayed at varying levels of detail, and this pathway’s display depicts an intermediate level of detail including enzymes, EC numbers and genes, but no chemical structures. Notice the green arrows at the top of the pathway, which provide hyperlinks to related upstream pathways. After an omics dataset has been uploaded, the user can easily add data pop-ups to the pathway diagram displaying the omics data for genes or metabolites. The user can select from heat map, bar graph or plot representation. Multiple time points are supported.
